TRI1 (SGD:S000004846)
Organism: Saccharomyces cerevisiae S288C
Type: Gene Ontology causal activity model

Annotated activities:
- TRI1 has no recorded biological process [GO_REF:0000015]
- TRI1 has no recorded molecular function [GO_REF:0000015]
Other statements:
- TRI1 (located in cytoplasm) [PMID 14562095]
- TRI1 (located in nucleolus) [PMID 14562095]
- TRI1 (located in nucleus) [PMID 14562095]